Uric Acid
Mammalia, Comparative Toxicogenomics Database, MeSH D014527

Interactions in context:
- UOX protein results in increased metabolism of Uric Acid (PMID 19081307)
- [UOX protein results in increased metabolism of Uric Acid] which results in increased chemical synthesis of Allantoin (PMID 19081307)
